Candidate Homo sapiens genes, from OCR of the figure and alias matching: MTOR, MID1, BACE1, ADAM10, APP

Caption: Resveratrol has multiple biological functions that are relevant for AD. Resveratrol acts on the neuropathological hallmarks of AD via multiple routes. Resveratrol inhibits the expression of MID1, thereby activating PP2A and dephosphorylating Tau. Additionally, MID1 induces the PP2A opposing kinase mTOR. Resveratrol induces degradation pathways by inhibiting mTOR signalling and inducing AMPK, thereby stimulating the clearance of Aβ. Resveratrol inhibits BACE1, resulting in decreased Aβ production. Resveratrol induces ADAM10, resulting in a preferential cleavage of APP via the non-amyloidogenic pathway.
Paper: Resveratrol induces dephosphorylation of Tau by interfering with the MID1-PP2A complex. Susann Schweiger, et al. Sci Rep. 2017;7:13753. PMC5653760, F6
Pathway figure: Resveratrol has multiple biological functions that are relevant for AD
